Organism: Corynebacterium kroppenstedtii (strain DSM 44385 / JCM 11950 / CIP 105744 / CCUG 35717)

Sub-pathway: dUMP from dCTP
Step 1 of 1: dCTP deaminase, dUMP-forming, gene dcd (ckrop_0268), UniProt C4LGU9, EC 3.5.4.30
  dCTP + 2 H2O = dUMP + NH4(+) + diphosphate [RHEA:19205]
  Function: Bifunctional enzyme that catalyzes both the deamination of dCTP to dUTP and the hydrolysis of dUTP to dUMP without releasing the toxic dUTP intermediate.
  Evidence for the pathway: by sequence model

Pathway: dUMP biosynthesis (pyrimidine metabolism) in Corynebacterium kroppenstedtii (strain DSM 44385 / JCM 11950 / CIP 105744 / CCUG 35717).
